Kinase: Csnk2a1 (casein kinase 2 alpha 1)
Species: Gallus gallus
Database: PhosphoSitePlus kinase-substrate dataset
Notation: residue and position, then seven residues on each side, with modifiable residues in lower case

Substrates (1):
- MYB (MYB proto-oncogene, transcription factor): S12 PRHSIYssDDDEEDV (in vitro, mouse kinase); S11 RPRHSIYssDDDEED (in vitro, mouse kinase)
